Curated chemical-gene interactions, Comparative Toxicogenomics Database (part 1 of 2)
Organism: Homo sapiens

The compound results in increased expression of mRNA:
- ADIRF, BLID, BMP5, CABLES1, CSPG4, DNMT3A, DNMT3B, EGFR, GBP5, INTS2, MIR1247, MIR1307, MIR137, MIR27A, MIR30B, MIR331, MIR33A, MIR33B, MIR378C, MIR616, MMP13, MYLK3, SYNE1, TRRAP, TTN, ZNF704 (PMID 29518473)
- CCL2, CXCL8, IL1B, IL6, PTGS2, XCL1 (PMID 33474710)
- AKT2, IER5L, N4BP2, PXN, SHC1 (PMID 27796937)
- FOS, JUN, MET, NRAS (PMID 28062358)
- BAX, CASP3, TP53 (PMID 22539157)
- HMOX1, NQO1 (PMID 20722399)
- MYC, SIAH1 (PMID 20421190)
- SNAI1, VIM (PMID 27856280)
- PAPPA (PMID 37342990)

The compound results in decreased expression of mRNA:
- AKT3, ALPI, CCDC180, ETV5, FGF13, FHDC1, HEPHL1, MAGED1, MIR100, MIR1468, MIR19A, MIR203A, MIR204, MIR31, MIR320A, MIR338, MIR342, MIR891A, MS4A7, NALCN, PRKAR2B, XYLT1 (PMID 29518473)
- JADE1, PNISR, SEC23A, SEMA3C, TWF1 (PMID 27796937)
- CYP19A1, FSHR, LHCGR (PMID 37342990)
- CDH1 (PMID 27856280)
- GCLC (PMID 30940545)
- PTEN (PMID 28062358)
- SP1 (PMID 36206955)

The compound results in increased phosphorylation of protein:
- AKT1, BAD, CDK1, EIF4EBP1, JUN, MYC, PLK1, RPS6, RPS6KB1 (PMID 26506538)
- GSK3B, PDPK1, TP53 (PMID 20421190)
- EZR, VASP (PMID 24677693)
- KRT18, VIM (PMID 22960429)
- MAPK1, MAPK3 (PMID 21983652)
- BCL2 (PMID 27352821)
- GSK3A (PMID 32073747)
- HSPB1 (PMID 27393157)
- IRS1 (PMID 28984034)
- MAPT (PMID 23929704)
- NFKBIA (PMID 23970801)

The compound results in increased expression of protein:
- FOS, JUN, MET, NRAS (PMID 28062358)
- BAX, PPP2R1A, TP53 (PMID 18214937)
- BCL2, CCND1, HIF1A (PMID 36115647)
- CCL2, CCND2, PTGS2 (PMID 33474710)
- H2AX, IFNB1, STING1 (PMID 36435412)
- HMOX1, NQO1 (PMID 20722399)
- BIRC3 (PMID 22539157)
- CDKN1A (PMID 20421190)
- IL6 (PMID 15369846)
- MYC (PMID 24607848)
- SNAI1 (PMID 27856280)

The compound results in decreased expression of protein:
- ITGB1, MYL9, RHOA, ROCK1 (PMID 35905885)
- CDKN1A, CDKN2A (PMID 33474710)
- PPP2R1A, PPP2R2A (PMID 27393157)
- BCL2 (PMID 18214937)
- CDH1 (PMID 27856280)
- IL2 (PMID 15369846)
- KDR (PMID 36206955)
- PTEN (PMID 28062358)
- TIMELESS (PMID 36435412)

The compound results in decreased activity of protein:
- CAT (PMID 30940545)
- GLB1 (PMID 33474710)
- GSR (PMID 32061150)

The compound results in decreased methylation of gene:
- EGFR, MYLK3, ZNF704 (PMID 29518473)

The compound results in increased methylation of gene:
- FHDC1, NALCN, PRKAR2B (PMID 29518473)

The compound results in decreased phosphorylation of protein:
- MAPK1, MAPK3 (PMID 36206955)
- FOXO1 (PMID 37342990)

The compound results in increased expression of protein modified form:
- ATF2 (PMID 27393157)
- RPS6KB1 (PMID 28984034)

The compound results in increased expression of:
- BCL2, TP53 (PMID 16624733)

The compound results in increased activity of protein:
- CASP3, CASP9 (PMID 35905885)

The compound results in increased cleavage of protein:
- CASP3, CASP7 (PMID 36435412)

The compound affects the expression of protein:
- DDIT3 (PMID 18214937)
- NFE2L2 (PMID 20600217)

The compound binds to protein:
- KEAP1 (PMID 20722399)
- PPP2CA (PMID 27393157)

The compound results in increased ubiquitination of protein:
- CTNNB1 (PMID 20421190)

The compound results in increased mutagenesis of gene:
- HPRT1 (PMID 36435412)

The compound results in decreased degradation of protein:
- NFE2L2 (PMID 20722399)

The compound affects the localization of protein:
- VIM (PMID 27393157)

Interactions in context:
- ABCC2 protein results in increased export of the compound (PMID 31348918)
- the compound inhibits the reaction [ABCC2 protein results in increased transport of 5(6)-carboxy-2',7'-dichlorofluorescein] (PMID 31348918)
- 2-(4-morpholinyl)-8-phenyl-4H-1-benzopyran-4-one inhibits the reaction [the compound results in increased phosphorylation of AKT1 protein] (PMID 26506538)
- the compound results in increased expression of and results in increased phosphorylation of BCL2 protein (PMID 26506538)
- BLK protein inhibits the reaction [the compound affects the localization of CGAS protein] (PMID 36435412)
- BLK protein inhibits the reaction [the compound inhibits the reaction [PARP1 protein binds to TIMELESS protein]] (PMID 36435412)
- BLK protein inhibits the reaction [the compound results in increased mutagenesis of HPRT1 gene] (PMID 36435412)
- GCLC protein inhibits the reaction [the compound results in decreased activity of CAT protein] (PMID 30940545)
- MK 2206 inhibits the reaction [the compound results in increased expression of CCND1 protein] (PMID 36115647)
- 2-(4-morpholinyl)-8-phenyl-4H-1-benzopyran-4-one inhibits the reaction [the compound results in decreased expression of CDH1 protein] (PMID 27856280)
- SMAD2 protein affects the reaction [the compound results in decreased expression of CDH1 protein] (PMID 27856280)
- [the compound inhibits the reaction [PARP1 protein binds to TIMELESS protein]] promotes the reaction [CGAS protein binds to PARP1 protein] (PMID 36435412)
- the compound promotes the reaction [CGAS protein binds to PARP1 protein] (PMID 36435412)
- the compound results in increased expression of and affects the localization of CGAS protein (PMID 36435412)
- [IGBP1 protein results in increased susceptibility to the compound] which results in increased expression of EZR protein modified form (PMID 29984889)
- SB 203580 inhibits the reaction [the compound results in increased phosphorylation of EZR protein] (PMID 24677693)
- U 0126 inhibits the reaction [the compound results in increased phosphorylation of EZR protein] (PMID 24677693)
- the compound results in decreased expression of and results in increased phosphorylation of GCLC protein (PMID 30940545)
- the compound promotes the reaction [INS protein results in increased phosphorylation of and results in decreased activity of GSK3A protein] (PMID 28984034)
- the compound results in increased phosphorylation of and results in decreased activity of GSK3A protein (PMID 28984034)
- INS protein promotes the reaction [the compound results in increased phosphorylation of and results in decreased activity of GSK3A protein] (PMID 28984034)
- the compound promotes the reaction [INS protein results in increased phosphorylation of and results in decreased activity of GSK3B protein] (PMID 28984034)
- the compound results in increased expression of and results in increased phosphorylation of GSK3B protein (PMID 36115647)
- the compound results in increased phosphorylation of and results in decreased activity of GSK3B protein (PMID 28984034)
- INS protein promotes the reaction [the compound results in increased phosphorylation of and results in decreased activity of GSK3B protein] (PMID 28984034)
- Metformin inhibits the reaction [the compound results in increased phosphorylation of GSK3B protein] (PMID 34432352)
- MK 2206 inhibits the reaction [the compound results in increased expression of and results in increased phosphorylation of GSK3B protein] (PMID 36115647)
- Thioctic Acid inhibits the reaction [the compound results in decreased activity of GSR protein] (PMID 32061150)
- GSTA1 protein results in increased glutathionylation of and affects the susceptibility to the compound (PMID 21504230)
- GSTA3 protein results in increased glutathionylation of and affects the susceptibility to the compound (PMID 21504230)
- GSTM1 protein results in increased glutathionylation of and affects the susceptibility to the compound (PMID 21504230)
- GSTP1 protein results in increased glutathionylation of and affects the susceptibility to the compound (PMID 21504230)
- GSTT1 protein results in increased glutathionylation of and affects the susceptibility to the compound (PMID 21504230)
- the compound inhibits the reaction [INS protein results in decreased phosphorylation of and results in increased activity of GYS1 protein] (PMID 28984034)
- the compound results in increased expression of and results in increased phosphorylation of and results in decreased activity of GYS1 protein (PMID 28984034)
- [the compound affects the localization of and results in increased activity of NFE2L2 protein] which results in increased expression of HMOX1 mRNA (PMID 20722399)
- the compound promotes the reaction [sulforaphane results in increased expression of HMOX1 protein] (PMID 20600217)
- NFE2L2 protein affects the susceptibility to [the compound results in increased expression of HMOX1 protein] (PMID 20722399)
- the compound inhibits the reaction [IGBP1 protein binds to PPP2CA protein] (PMID 29984889)
- the compound inhibits the reaction [PPP2CA protein binds to IGBP1 protein] (PMID 27393157)
- IGBP1 protein affects the susceptibility to the compound (PMID 26784437)
- IGBP1 protein results in increased susceptibility to the compound (PMID 29984889)
- [IGBP1 protein results in increased susceptibility to the compound] which affects the expression of PPP2CA protein modified form (PMID 29984889)
- [IGBP1 protein results in increased susceptibility to the compound] which affects the expression of VASP protein modified form (PMID 29984889)
- [IGBP1 protein results in increased susceptibility to the compound] which results in increased expression of PPP2CA protein (PMID 29984889)
- [IGBP1 protein results in increased susceptibility to the compound] which results in increased phosphorylation of MAPK1 protein (PMID 29984889)
- [IGBP1 protein results in increased susceptibility to the compound] which results in increased phosphorylation of MAPK3 protein (PMID 29984889)
- [IGBP1 protein results in increased susceptibility to the compound] which results in increased phosphorylation of MAPK8 protein (PMID 29984889)
- [IGBP1 protein results in increased susceptibility to the compound] which results in increased phosphorylation of MAPK9 protein (PMID 29984889)
- the compound promotes the reaction [INS protein results in increased expression of RPS6KB1 protein modified form] (PMID 28984034)
- the compound promotes the reaction [INS protein results in increased phosphorylation of IRS1 protein] (PMID 28984034)
- INS protein promotes the reaction [the compound results in increased expression of RPS6KB1 protein modified form] (PMID 28984034)
- INS protein promotes the reaction [the compound results in increased phosphorylation of IRS1 protein] (PMID 28984034)
- Sirolimus inhibits the reaction [the compound promotes the reaction [INS protein results in increased expression of RPS6KB1 protein modified form]] (PMID 28984034)
- Sirolimus inhibits the reaction [the compound promotes the reaction [INS protein results in increased phosphorylation of IRS1 protein]] (PMID 28984034)
- Sirolimus inhibits the reaction [INS protein promotes the reaction [the compound results in increased expression of RPS6KB1 protein modified form]] (PMID 28984034)
- Sirolimus inhibits the reaction [INS protein promotes the reaction [the compound results in increased phosphorylation of IRS1 protein]] (PMID 28984034)
- the compound results in increased expression of and results in increased phosphorylation of IRF3 protein (PMID 36435412)
- Sirolimus inhibits the reaction [the compound results in increased phosphorylation of IRS1 protein] (PMID 28984034)
- the compound results in increased expression of and results in increased phosphorylation of JAK2 protein (PMID 36115647)
- [the compound co-treated with 2-tert-butylhydroquinone] results in increased expression of KDR protein (PMID 36206955)
- SB 203580 inhibits the reaction [the compound results in increased phosphorylation of KRT18 protein] (PMID 22960429)
- U 0126 inhibits the reaction [the compound results in increased phosphorylation of KRT18 protein] (PMID 22960429)
- the compound results in increased phosphorylation of and affects the expression of KRT8 protein (PMID 22960429)
- SB 203580 inhibits the reaction [the compound results in increased phosphorylation of KRT8 protein] (PMID 22960429)
- U 0126 inhibits the reaction [the compound results in increased phosphorylation of KRT8 protein] (PMID 22960429)
- 2-(2-amino-3-methoxyphenyl)-4H-1-benzopyran-4-one inhibits the reaction [the compound results in increased phosphorylation of MAPK1 protein] (PMID 21983652)
- the compound promotes the reaction [TNF protein results in increased phosphorylation of MAPK1 protein] (PMID 23970801)
- 2-(2-amino-3-methoxyphenyl)-4H-1-benzopyran-4-one inhibits the reaction [the compound results in increased phosphorylation of MAPK3 protein] (PMID 21983652)
- the compound promotes the reaction [TNF protein results in increased phosphorylation of MAPK3 protein] (PMID 23970801)
- SB 203580 inhibits the reaction [the compound results in increased phosphorylation of MAPT protein] (PMID 23929704)
- the compound results in increased expression of and results in increased phosphorylation of MCM2 protein (PMID 36115647)
- the compound results in increased expression of and results in increased phosphorylation of MTOR protein (PMID 36115647)
- [the compound affects the localization of and results in increased activity of NFE2L2 protein] which results in increased expression of NQO1 mRNA (PMID 20722399)
- the compound inhibits the reaction [benzyloxycarbonylleucyl-leucyl-leucine aldehyde results in increased ubiquitination of NFE2L2 protein] (PMID 20722399)
- the compound promotes the reaction [sulforaphane affects the localization of NFE2L2 protein] (PMID 20600217)
- the compound results in increased expression of and results in increased activity of and affects the localization of NFE2L2 protein (PMID 20722399)
- NFE2L2 protein affects the susceptibility to the compound (PMID 20722399)
- NFE2L2 protein affects the susceptibility to [the compound results in increased expression of NQO1 protein] (PMID 20722399)
- the compound promotes the reaction [TNF protein results in increased phosphorylation of NFKBIA protein] (PMID 23970801)
- the compound promotes the reaction [sulforaphane results in increased expression of NQO1 protein] (PMID 20600217)
- the compound inhibits the reaction [PARP1 protein binds to TIMELESS protein] (PMID 36435412)
- the compound inhibits the reaction [PPP2CA protein binds to PPP2R1A protein] (PMID 27393157)
- the compound inhibits the reaction [PPP2R1A protein binds to PPP2CA protein] (PMID 29984889)
- the compound results in increased expression of and results in increased phosphorylation of and results in increased methylation of PPP2CA protein (PMID 27393157)
- the compound results in increased expression of and affects the localization of PPP2R2A protein (PMID 23436320)
- 2-(4-morpholinyl)-8-phenyl-4H-1-benzopyran-4-one inhibits the reaction [the compound results in increased phosphorylation of RPS6KB1 protein] (PMID 26506538)
- Metformin inhibits the reaction [the compound results in increased phosphorylation of RPS6KB1 protein] (PMID 34432352)
- Sirolimus inhibits the reaction [the compound results in increased expression of RPS6KB1 protein modified form] (PMID 28984034)
- Sirolimus inhibits the reaction [the compound results in increased phosphorylation of RPS6KB1 protein] (PMID 26506538)
- Dehydroepiandrosterone Sulfate inhibits the reaction [SLCO1B1 protein results in increased susceptibility to the compound] (PMID 26134461)
- Rifampin inhibits the reaction [SLCO1B1 protein results in increased uptake of and results in increased susceptibility to the compound] (PMID 23564645)
- SLCO1B1 protein results in increased susceptibility to the compound (PMID 17369605, 20171238, 26134461)
- SLCO1B1 protein results in increased uptake of and results in increased susceptibility to the compound (PMID 23564645)
- Sulfobromophthalein inhibits the reaction [SLCO1B1 protein results in increased susceptibility to the compound] (PMID 20171238, 26134461)
- Taurocholic Acid inhibits the reaction [SLCO1B1 protein results in increased susceptibility to the compound] (PMID 26134461)
- Cyclosporine inhibits the reaction [SLCO1B3 protein results in increased import of the compound] (PMID 17369605)
- Dehydroepiandrosterone Sulfate inhibits the reaction [SLCO1B3 protein results in increased susceptibility to the compound] (PMID 26134461)
- Okadaic Acid inhibits the reaction [SLCO1B3 protein results in increased uptake of the compound] (PMID 26134461)
- Rifampin inhibits the reaction [SLCO1B3 protein results in increased import of the compound] (PMID 17369605)
- SLCO1B3 protein results in increased import of the compound (PMID 17369605)
- SLCO1B3 protein results in increased susceptibility to the compound (PMID 17369605, 20171238, 26134461)
- SLCO1B3 protein results in increased uptake of the compound (PMID 25456266, 26134461)
- Sulfobromophthalein inhibits the reaction [SLCO1B3 protein results in increased import of the compound] (PMID 17369605)
- Sulfobromophthalein inhibits the reaction [SLCO1B3 protein results in increased susceptibility to the compound] (PMID 20171238, 26134461)
- Taurocholic Acid inhibits the reaction [SLCO1B3 protein results in increased susceptibility to the compound] (PMID 26134461)
- 2-(4-morpholinyl)-8-phenyl-4H-1-benzopyran-4-one inhibits the reaction [the compound results in increased phosphorylation of SMAD2 protein] (PMID 27856280)
- the compound results in increased expression of and results in increased phosphorylation of SMAD2 protein (PMID 27856280)
- SMAD2 protein affects the reaction [the compound results in increased expression of SNAI1 protein] (PMID 27856280)
- SMAD2 protein affects the reaction [the compound results in increased expression of VIM protein] (PMID 27856280)
- the compound results in increased expression of and results in increased phosphorylation of STAT3 protein (PMID 36115647)
- the compound results in increased phosphorylation of and affects the localization of VASP protein (PMID 23929704)
- SB 203580 inhibits the reaction [the compound results in increased phosphorylation of VASP protein] (PMID 24677693)
- U 0126 inhibits the reaction [the compound results in increased phosphorylation of VASP protein] (PMID 24677693)
- 2-(4-morpholinyl)-8-phenyl-4H-1-benzopyran-4-one inhibits the reaction [the compound results in decreased expression of VIM protein] (PMID 27856280)
- SB 203580 inhibits the reaction [the compound results in increased phosphorylation of VIM protein] (PMID 22960429)
- U 0126 inhibits the reaction [the compound results in increased phosphorylation of VIM protein] (PMID 22960429)

Effects on cell and tissue processes:
- the compound affects actin cytoskeleton organization, in Hepatocytes, Cell Line (PMID 29984889)
- the compound affects actin cytoskeleton organization, in Aorta, Myocytes, Smooth Muscle, Cell Line (PMID 35905885)
- IGBP1 protein inhibits the reaction [the compound affects actin cytoskeleton organization], in Hepatocytes, Cell Line (PMID 29984889)
- the compound results in decreased actin filament polymerization, in Liver, Cell Line (PMID 24677693)
- the compound promotes the reaction [INS protein results in increased activation of protein kinase B activity], in Liver, Cell Line (PMID 28984034)
- the compound promotes the reaction [Sirolimus results in increased activation of protein kinase B activity], in Liver, Cell Line (PMID 28984034)
- the compound results in increased activation of protein kinase B activity, in Liver, Cell Line (PMID 28984034)
- INS protein promotes the reaction [the compound results in increased activation of protein kinase B activity], in Liver, Cell Line (PMID 28984034)
- Sirolimus inhibits the reaction [the compound promotes the reaction [INS protein results in increased activation of protein kinase B activity]], in Liver, Cell Line (PMID 28984034)
- Sirolimus inhibits the reaction [INS protein promotes the reaction [the compound results in increased activation of protein kinase B activity]], in Liver, Cell Line (PMID 28984034)
- Sirolimus promotes the reaction [the compound results in increased activation of protein kinase B activity], in Liver, Cell Line (PMID 28984034)
- 2-tert-butylhydroquinone inhibits the reaction [the compound results in decreased angiogenesis], in Human Umbilical Vein Endothelial Cells (PMID 36206955)
- the compound results in decreased angiogenesis, in Human Umbilical Vein Endothelial Cells (PMID 36206955)

Compound: cyanoginosin LR (MeSH C057862)
